Reaction: NADH + acetyl-CoA + C18:4 fatty acyl-coa + H2O2 = (5Z,8Z,11Z,14Z)-eicosatetraenoyl-CoA + CoA + O2 + NAD(+) + H2O
Not balanced or not checked.
Compounds:
- NADH (MNXM10; chebi:57945), C21H27N7O14P2, charge -2, SMILES NC(=O)C1=CN([C@@H]2O[C@H](COP(=O)([O-])OP(=O)([O-])OC[C@H]3O[C@@H](N4C=NC5=C4N=CN=C5N)[C@H](O)[C@@H]3O)[C@@H](O)[C@H]2O)C=CC1
- acetyl-CoA (MNXM1104266; chebi:57288), C23H34N7O17P3S, charge -4, SMILES CC(=O)SCCNC(=O)CCNC(=O)[C@H](O)C(C)(C)COP(=O)([O-])OP(=O)([O-])OC[C@H]1O[C@@H](N2C=NC3=C2N=CN=C3N)[C@H](O)[C@@H]1OP(=O)([O-])[O-]
- C18:4 fatty acyl-coa (MNXM163334; biggM:c184_3Z_6Z_9Z_12Zcoa)
- H2O2 (MNXM732620; chebi:16240), H2O2, charge 0, SMILES [H]OO[H]
- (5Z,8Z,11Z,14Z)-eicosatetraenoyl-CoA (MNXM1104493; chebi:57368), C41H62N7O17P3S, charge -4, SMILES CCCCC/C=C\C/C=C\C/C=C\C/C=C\CCCC(=O)SCCNC(=O)CCNC(=O)[C@H](O)C(C)(C)COP(=O)([O-])OP(=O)([O-])OC[C@H]1O[C@@H](N2C=NC3=C2N=CN=C3N)[C@H](O)[C@@H]1OP(=O)([O-])[O-]
- CoA (MNXM727276; chebi:57287), C21H32N7O16P3S, charge -4, SMILES CC(C)(COP(=O)([O-])OP(=O)([O-])OC[C@H]1O[C@@H](N2C=NC3=C2N=CN=C3N)[C@H](O)[C@@H]1OP(=O)([O-])[O-])[C@@H](O)C(=O)NCCC(=O)NCCS
- O2 (MNXM735438; chebi:15379), O2, charge 0, SMILES O=O
- NAD(+) (MNXM8; chebi:57540), C21H26N7O14P2, charge -1, SMILES NC(=O)C1=CC=C[N+]([C@@H]2O[C@H](COP(=O)([O-])OP(=O)([O-])OC[C@H]3O[C@@H](N4C=NC5=C4N=CN=C5N)[C@H](O)[C@@H]3O)[C@@H](O)[C@H]2O)=C1
- H2O (WATER; mnx:WATER), H2O, charge 0, SMILES [H]O[H]

The same reaction in each source database:
- BiGG: Acetyl-CoA + Hydrogen peroxide + H+ + Nicotinamide adenine dinucleotide - reduced + C18:4 fatty acyl-coa = Coenzyme A + H2O H2O + Nicotinamide adenine dinucleotide + O2 O2 + C20:4-CoA

Names: Beta oxidation of long chain fatty acid

Source identifiers: BiGG FAOXC204_5Z_8Z_11Z_14Zx
MetaNetX MNXR99343
